Ortholog: Simplexvirus major DNA-binding protein
KEGG ortholog K19442
Symbol: ICP8, DBP, UL29

## Pathways
  Viral replication (map03240)

## Functional classification
  KEGG Orthology (KO) > Brite Hierarchies > Viral protein families > Viral proteins
  Viral proteins > dsDNA viruses > Human herpes simplex virus 1/2

## References
  Boehmer PE et al. Association of origin binding protein and single strand DNA-binding protein, ICP8, during herpes simplex virus type 1 DNA replication in vivo. J Biol Chem 269:29329-34 (1994) PMID:7961904
